RHEA:54292: protein adenylyltransferase (part 1 of 2)

Enzyme classification: EC 2.7.7.108, protein adenylyltransferase
Equation: L-threonyl-[protein] + ATP = 3-O-(5'-adenylyl)-L-threonyl-[protein] + diphosphate
Left side:
- L-threonyl-[protein]: GENERIC:11060; reactive part L-threonine residue (CHEBI:30013)
- ATP [ATP(4−)]: CHEBI:30616; formula C10H12N5O13P3, charge -4; SMILES Nc1ncnc2c1ncn2[C@@H]1O[C@H](COP(=O)([O-])OP(=O)([O-])OP(=O)([O-])[O-])[C@@H](O)[C@H]1O
Right side:
- 3-O-(5'-adenylyl)-L-threonyl-[protein]: GENERIC:13847; reactive part L-threonine-O-adenyl residue (CHEBI:138113)
- diphosphate [diphosphate(3−)]: CHEBI:33019; formula HO7P2, charge -3; SMILES O=P([O-])([O-])OP(=O)([O-])O
Reaction SMILES (left to right): *N[C@H](C(*)=O)[C@@H](C)O.NC1=NC=NC2=C1N=CN2[C@@H]1O[C@H](COP(=O)([O-])OP(=O)([O-])OP(=O)([O-])[O-])[C@@H](O)[C@H]1O>>*N[C@H](C(*)=O)[C@@H](C)OP(=O)([O-])OC[C@H]1O[C@@H](N2C=NC3=C2N=CN=C3N)[C@H](O)[C@@H]1O.O=P([O-])([O-])OP(=O)([O-])O
Status: approved, chemically balanced.
Gene Ontology function: GO:0070733 AMPylase activity

Enzymes curated in Swiss-Prot (293 proteins, 286 organisms):
- Bartonella henselae (strain ATCC 49882 / DSM 28221 / CCUG 30454 / Houston 1) (Rochalimaea henselae): bepA, Protein adenylyltransferase (Q6G2A9; experimental; PMID:21213248)
- Bartonella schoenbuchensis (strain DSM 13525 / NCTC 13165 / R1): vbhT, Protein adenylyltransferase VbhT (E6Z0R3; experimental; PMID:22266942, PMID:23738009)
- Cricetulus griseus (Chinese hamster) (Cricetulus barabensis griseus): FICD, Protein adenylyltransferase FICD (A0A061I403; experimental; PMID:26673894, PMID:27918543, PMID:29064368)
- Drosophila melanogaster (Fruit fly): Fic, Protein adenylyltransferase Fic (Q8SWV6; experimental; PMID:25395623, PMID:29089387)
- Escherichia coli (strain K12): fic, Probable protein adenylyltransferase Fic (P20605); selO, Protein nucleotidyltransferase SelO (P77649; physiological direction left-to-right; experimental; PMID:30270044)
- Histophilus somni (strain 2336) (Haemophilus somnus): ibpA, Protein adenylyltransferase and cysteine protease IbpA (Q06277; experimental; PMID:19362538, PMID:20622875)
- Homo sapiens (Human): FICD, Protein adenylyltransferase FICD (Q9BVA6; experimental; PMID:19362538, PMID:25435325, PMID:25601083); SELENOO, Protein adenylyltransferase SelO, mitochondrial (Q9BVL4; physiological direction left-to-right; experimental; PMID:30270044)
- Legionella pneumophila: drrA, Multifunctional virulence effector protein DrrA (Q29ST3; experimental; PMID:20651120)
- Neisseria meningitidis serogroup B (strain ATCC BAA-335 / MC58): NMB0255, Protein adenylyltransferase NmFic (Q7DDR9; experimental; PMID:22266942, PMID:23738009)
- Shewanella oneidensis (strain ATCC 700550 / JCM 31522 / CIP 106686 / LMG 19005 / NCIMB 14063 / MR-1): fic, Protein adenylyltransferase SoFic (Q8E9K5; experimental; PMID:23738009); ydiU, Protein nucleotidyltransferase YdiU (Q8EJX6; by sequence model)
- Vibrio parahaemolyticus serotype O3:K6 (strain RIMD 2210633): vopS, Protein adenylyltransferase VopS (Q87P32; experimental; PMID:19039103, PMID:20410310); ydiU, Protein nucleotidyltransferase YdiU (Q87R88; by sequence model)
- Aedes aegypti (Yellowfever mosquito) (Culex aegypti): AAEL005383, Protein adenylyltransferase Fic (Q17A75; by similarity)
- Aeromonas hydrophila subsp. hydrophila (strain ATCC 7966 / DSM 30187 / BCRC 13018 / CCUG 14551 / JCM 1027 / KCTC 2358 / NCIMB 9240 / NCTC 8049): ydiU, Protein nucleotidyltransferase YdiU (A0KQK0; by sequence model)
- Aeromonas salmonicida (strain A449): ydiU, Protein nucleotidyltransferase YdiU (A4SHK8; by sequence model)
- Agrobacterium fabrum (strain C58 / ATCC 33970) (Agrobacterium tumefaciens (strain C58)): ydiU, Protein nucleotidyltransferase YdiU (Q8UGU0; by sequence model)
- Albidiferax ferrireducens (strain ATCC BAA-621 / DSM 15236 / T118) (Rhodoferax ferrireducens): ydiU, Protein nucleotidyltransferase YdiU (Q21VU1; by sequence model)
- Alcanivorax borkumensis (strain ATCC 700651 / DSM 11573 / NCIMB 13689 / SK2): ydiU, Protein nucleotidyltransferase YdiU (Q0VLS6; by sequence model)
- Aliivibrio fischeri (strain ATCC 700601 / ES114) (Vibrio fischeri): ydiU, Protein nucleotidyltransferase YdiU (Q5E3Y2; by sequence model)
- Aliivibrio fischeri (strain MJ11) (Vibrio fischeri): ydiU, Protein nucleotidyltransferase YdiU (B5FG68; by sequence model)
- Aliivibrio salmonicida (strain LFI1238) (Vibrio salmonicida (strain LFI1238)): ydiU, Protein nucleotidyltransferase YdiU (B6EIM5; by sequence model)
- Alkalilimnicola ehrlichii (strain ATCC BAA-1101 / DSM 17681 / MLHE-1): ydiU, Protein nucleotidyltransferase YdiU (Q0A9T9; by sequence model)
- Alkaliphilus metalliredigens (strain QYMF): ydiU, Protein nucleotidyltransferase YdiU (A6TPX1; by sequence model)
- Anoxybacillus flavithermus (strain DSM 21510 / WK1): ydiU, Protein nucleotidyltransferase YdiU (B7GIH1; by sequence model)
- Aquifex aeolicus (strain VF5): aq_aa38, Probable protein adenylyltransferase aq_aa38 (O66426)
- Aromatoleum aromaticum (strain DSM 19018 / LMG 30748 / EbN1) (Azoarcus sp. (strain EbN1)): ydiU, Protein nucleotidyltransferase YdiU (Q5NYD9; by sequence model)
- Azoarcus olearius: ydiU, Protein nucleotidyltransferase YdiU (A1K5T6; by sequence model)
- Azotobacter vinelandii (strain DJ / ATCC BAA-1303): ydiU, Protein nucleotidyltransferase YdiU (C1DHP3; by sequence model)
- Bacillus anthracis: ydiU, Protein nucleotidyltransferase YdiU (Q81YI0; by sequence model)
- Bacillus anthracis (strain A0248): ydiU, Protein nucleotidyltransferase YdiU (C3P3V9; by sequence model)
- Bacillus anthracis (strain CDC 684 / NRRL 3495): ydiU, Protein nucleotidyltransferase YdiU (C3LAB5; by sequence model)
- Bacillus cereus (strain 03BB102): ydiU, Protein nucleotidyltransferase YdiU (C1EME8; by sequence model)
- Bacillus cereus (strain AH187): ydiU, Protein nucleotidyltransferase YdiU (B7HZ82; by sequence model)
- Bacillus cereus (strain AH820): ydiU, Protein nucleotidyltransferase YdiU (B7JH71; by sequence model)
- Bacillus cereus (strain ATCC 10987 / NRS 248): ydiU, Protein nucleotidyltransferase YdiU (Q733Y5; by sequence model)
- Bacillus cereus (strain ATCC 14579 / DSM 31 / CCUG 7414 / JCM 2152 / NBRC 15305 / NCIMB 9373 / NCTC 2599 / NRRL B-3711): ydiU, Protein nucleotidyltransferase YdiU (Q813A5; by sequence model)
- Bacillus cereus (strain B4264): ydiU, Protein nucleotidyltransferase YdiU (B7H8P4; by sequence model)
- Bacillus cereus (strain G9842): ydiU, Protein nucleotidyltransferase YdiU (B7IQN3; by sequence model)
- Bacillus cereus (strain Q1): ydiU, Protein nucleotidyltransferase YdiU (B9ITN8; by sequence model)
- Bacillus cereus (strain ZK / E33L): ydiU, Protein nucleotidyltransferase YdiU (Q637V9; by sequence model)
- Bacillus cytotoxicus (strain DSM 22905 / CIP 110041 / 391-98 / NVH 391-98): ydiU, Protein nucleotidyltransferase YdiU (A7GQQ6; by sequence model)
- Bacillus mycoides (strain KBAB4) (Bacillus weihenstephanensis): ydiU, Protein nucleotidyltransferase YdiU (A9VNN2; by sequence model)
- Bacillus thuringiensis (strain Al Hakam): ydiU, Protein nucleotidyltransferase YdiU (A0RGR8; by sequence model)
- Bacillus thuringiensis subsp. konkukian (strain 97-27): ydiU, Protein nucleotidyltransferase YdiU (Q6HFT0; by sequence model)
- Bordetella avium (strain 197N): ydiU, Protein nucleotidyltransferase YdiU (Q2KYJ8; by sequence model)
- Bordetella bronchiseptica (strain ATCC BAA-588 / NCTC 13252 / RB50) (Alcaligenes bronchisepticus): ydiU, Protein nucleotidyltransferase YdiU (Q7WKJ9; by sequence model)
- Bordetella parapertussis (strain 12822 / ATCC BAA-587 / NCTC 13253): ydiU, Protein nucleotidyltransferase YdiU (Q7W954; by sequence model)
- Bordetella pertussis (strain Tohama I / ATCC BAA-589 / NCTC 13251): ydiU, Protein nucleotidyltransferase YdiU (Q7VZ47; by sequence model)
- Bordetella petrii (strain ATCC BAA-461 / DSM 12804 / CCUG 43448 / CIP 107267 / Se-1111R): ydiU, Protein nucleotidyltransferase YdiU (A9IT50; by sequence model)
- Bradyrhizobium diazoefficiens (strain JCM 10833 / BCRC 13528 / IAM 13628 / NBRC 14792 / USDA 110): ydiU, Protein nucleotidyltransferase YdiU (Q89MQ0; by sequence model)
- Bradyrhizobium sp. (strain BTAi1 / ATCC BAA-1182): ydiU, Protein nucleotidyltransferase YdiU (A5EIE5; by sequence model)
- Bradyrhizobium sp. (strain ORS 278): ydiU, Protein nucleotidyltransferase YdiU (A4YTC3; by sequence model)
- Brevibacillus brevis (strain 47 / JCM 6285 / NBRC 100599): ydiU, Protein nucleotidyltransferase YdiU (C0ZD92; by sequence model)
- Burkholderia ambifaria (strain ATCC BAA-244 / DSM 16087 / CCUG 44356 / LMG 19182 / AMMD) (Burkholderia cepacia (strain AMMD)): ydiU, Protein nucleotidyltransferase YdiU (Q0BEH1; by sequence model)
- Burkholderia ambifaria (strain MC40-6): ydiU, Protein nucleotidyltransferase YdiU (B1YRN5; by sequence model)
- Burkholderia cenocepacia (strain ATCC BAA-245 / DSM 16553 / LMG 16656 / NCTC 13227 / J2315 / CF5610) (Burkholderia cepacia (strain J2315)): ydiU, Protein nucleotidyltransferase YdiU (B4EBK8; by sequence model)
- Burkholderia cenocepacia (strain HI2424): ydiU, Protein nucleotidyltransferase YdiU (A0K832; by sequence model)
- Burkholderia lata (strain ATCC 17760 / DSM 23089 / LMG 22485 / NCIMB 9086 / R18194 / 383): ydiU, Protein nucleotidyltransferase YdiU (Q39FG3; by sequence model)
- Burkholderia mallei (strain ATCC 23344): ydiU, Protein nucleotidyltransferase YdiU (Q62JM7; by sequence model)
- Burkholderia mallei (strain NCTC 10229): ydiU, Protein nucleotidyltransferase YdiU (A2SBI7; by sequence model)
- Burkholderia multivorans (strain ATCC 17616 / 249): ydiU, Protein nucleotidyltransferase YdiU (A9AJS7; by sequence model)
- Burkholderia orbicola (strain AU 1054): ydiU, Protein nucleotidyltransferase YdiU (Q1BH70; by sequence model)
- Burkholderia orbicola (strain MC0-3): ydiU, Protein nucleotidyltransferase YdiU (B1JTT5; by sequence model)
- Burkholderia pseudomallei (strain 1106a): ydiU, Protein nucleotidyltransferase YdiU (A3NW79; by sequence model)
- Burkholderia pseudomallei (strain 1710b): ydiU, Protein nucleotidyltransferase YdiU (Q3JRF1; by sequence model)
- Burkholderia pseudomallei (strain K96243): ydiU, Protein nucleotidyltransferase YdiU (Q63V22; by sequence model)
- Burkholderia thailandensis (strain ATCC 700388 / DSM 13276 / CCUG 48851 / CIP 106301 / E264): ydiU, Protein nucleotidyltransferase YdiU (Q2SWN8; by sequence model)
- Burkholderia vietnamiensis (strain G4 / LMG 22486) (Burkholderia cepacia (strain R1808)): ydiU, Protein nucleotidyltransferase YdiU (A4JEZ0; by sequence model)
- Caenorhabditis briggsae: fic-1, Protein adenylyltransferase fic-1 (A8X181; by similarity)
- Caenorhabditis elegans: fic-1, Protein adenylyltransferase fic-1 (Q23544; by similarity)
- Cereibacter sphaeroides (strain ATCC 17023 / DSM 158 / JCM 6121 / CCUG 31486 / LMG 2827 / NBRC 12203 / NCIMB 8253 / ATH 2.4.1.) (Rhodobacter sphaeroides): ydiU, Protein nucleotidyltransferase YdiU (Q3J3V1; by sequence model)
- Cereibacter sphaeroides (strain ATCC 17025 / ATH 2.4.3) (Rhodobacter sphaeroides): ydiU, Protein nucleotidyltransferase YdiU (A4WTS8; by sequence model)
- Cereibacter sphaeroides (strain ATCC 17029 / ATH 2.4.9) (Rhodobacter sphaeroides): ydiU, Protein nucleotidyltransferase YdiU (A3PII0; by sequence model)
- Cereibacter sphaeroides (strain KD131 / KCTC 12085) (Rhodobacter sphaeroides): ydiU, Protein nucleotidyltransferase YdiU (B9KQ40; by sequence model)
- Chromobacterium violaceum (strain ATCC 12472 / DSM 30191 / JCM 1249 / CCUG 213 / NBRC 12614 / NCIMB 9131 / NCTC 9757 / MK): ydiU, Protein nucleotidyltransferase YdiU (Q7NX94; by sequence model)
- Chromohalobacter israelensis (strain ATCC BAA-138 / DSM 3043 / CIP 106854 / NCIMB 13768 / 1H11) (Chromohalobacter salexigens): ydiU, Protein nucleotidyltransferase YdiU (Q1QUL6; by sequence model)
- Clostridium beijerinckii (strain ATCC 51743 / NCIMB 8052) (Clostridium acetobutylicum): ydiU, Protein nucleotidyltransferase YdiU (A6LWD4; by sequence model)
- Clostridium botulinum (strain 657 / Type Ba4): ydiU, Protein nucleotidyltransferase YdiU (C3KTA3; by sequence model)
- Clostridium botulinum (strain ATCC 19397 / Type A): ydiU, Protein nucleotidyltransferase YdiU (A7FT79; by sequence model)
- Clostridium botulinum (strain Alaska E43 / Type E3): ydiU, Protein nucleotidyltransferase YdiU (B2V536; by sequence model)
- Clostridium botulinum (strain Eklund 17B / Type B): ydiU, Protein nucleotidyltransferase YdiU (B2TJM9; by sequence model)
- Clostridium botulinum (strain Hall / ATCC 3502 / NCTC 13319 / Type A): ydiU, Protein nucleotidyltransferase YdiU (A5I133; by sequence model)
- Clostridium botulinum (strain Kyoto / Type A2): ydiU, Protein nucleotidyltransferase YdiU (C1FKS1; by sequence model)
- Clostridium botulinum (strain Langeland / NCTC 10281 / Type F): ydiU, Protein nucleotidyltransferase YdiU (A7GCN5; by sequence model)
- Clostridium botulinum (strain Loch Maree / Type A3): ydiU, Protein nucleotidyltransferase YdiU (B1KZF5; by sequence model)
- Clostridium botulinum (strain Okra / Type B1): ydiU, Protein nucleotidyltransferase YdiU (B1IJ78; by sequence model)
- Clostridium perfringens (strain 13 / Type A): ydiU, Protein nucleotidyltransferase YdiU (Q06373; by sequence model)
- Clostridium perfringens (strain ATCC 13124 / DSM 756 / JCM 1290 / NCIMB 6125 / NCTC 8237 / Type A): ydiU, Protein nucleotidyltransferase YdiU (Q0TV32; by sequence model)
- Clostridium perfringens (strain SM101 / Type A): ydiU, Protein nucleotidyltransferase YdiU (Q0SWV5; by sequence model)
- Colwellia psychrerythraea (strain 34H / ATCC BAA-681) (Vibrio psychroerythus): ydiU, Protein nucleotidyltransferase YdiU (Q47WD4; by sequence model)
- Corynebacterium efficiens (strain DSM 44549 / YS-314 / AJ 12310 / JCM 11189 / NBRC 100395): ydiU, Protein nucleotidyltransferase YdiU (Q8FP92; by sequence model)
- Corynebacterium glutamicum (strain ATCC 13032 / DSM 20300 / JCM 1318 / BCRC 11384 / CCUG 27702 / LMG 3730 / NBRC 12168 / NCIMB 10025 / NRRL B-2784 / 534): ydiU, Protein nucleotidyltransferase YdiU (Q8NP26; by sequence model)
- Corynebacterium glutamicum (strain R): ydiU, Protein nucleotidyltransferase YdiU (A4QF06; by sequence model)
- Cronobacter sakazakii (strain ATCC BAA-894) (Enterobacter sakazakii): ydiU, Protein nucleotidyltransferase YdiU (A7MNZ6; by sequence model)
- Culex quinquefasciatus (Southern house mosquito) (Culex pungens): CPIJ001789, Protein adenylyltransferase Fic (B0W429; by similarity)
- Cupriavidus metallidurans (strain ATCC 43123 / DSM 2839 / NBRC 102507 / CH34) (Ralstonia metallidurans): ydiU, Protein nucleotidyltransferase YdiU (Q1LM83; by sequence model)
- Cupriavidus pinatubonensis (strain JMP 134 / LMG 1197) (Cupriavidus necator (strain JMP 134)): ydiU, Protein nucleotidyltransferase YdiU (Q472B7; by sequence model)
- Cytophaga hutchinsonii (strain ATCC 33406 / DSM 1761 / CIP 103989 / NBRC 15051 / NCIMB 9469 / D465): ydiU, Protein nucleotidyltransferase YdiU (Q11T54; by sequence model)
- Danio rerio (Zebrafish) (Brachydanio rerio): selenoo1, Protein adenylyltransferase SelO-1, mitochondrial (Q1LVN8; by similarity); ficd, Protein adenylyltransferase FICD (Q6ZM51)
- Dechloromonas aromatica (strain RCB): ydiU, Protein nucleotidyltransferase YdiU (Q478G7; by sequence model)
- Desulfotalea psychrophila (strain LSv54 / DSM 12343): ydiU, Protein nucleotidyltransferase YdiU (Q6AIT0; by sequence model)
- Dinoroseobacter shibae (strain DSM 16493 / NCIMB 14021 / DFL 12): ydiU, Protein nucleotidyltransferase YdiU (A8LHV2; by sequence model)
- Drosophila ananassae (Fruit fly): GF14521, Protein adenylyltransferase Fic (B3MK83; by similarity)
- Drosophila erecta (Fruit fly): GG10411, Protein adenylyltransferase Fic (B3N5J3; by similarity)
- Drosophila grimshawi (Hawaiian fruit fly) (Idiomyia grimshawi): GH10751, Protein adenylyltransferase Fic (B4JBN5; by similarity)
- Drosophila mojavensis (Fruit fly): GI11595, Protein adenylyltransferase Fic (B4KFW6; by similarity)
- Drosophila persimilis (Fruit fly): GL25530, Protein adenylyltransferase Fic (B4GJC1; by similarity)
- Drosophila pseudoobscura pseudoobscura (Fruit fly): GA21854, Protein adenylyltransferase Fic (Q29JP8; by similarity)
- Drosophila sechellia (Fruit fly): GM18629, Protein adenylyltransferase Fic (B4I1V5; by similarity)
- Drosophila simulans (Fruit fly): GD23409, Protein adenylyltransferase Fic (B4Q4M7; by similarity)
- Drosophila virilis (Fruit fly): GJ12914, Protein adenylyltransferase Fic (B4LQT7; by similarity)
- Drosophila willistoni (Fruit fly): GK14760, Protein adenylyltransferase Fic (B4MUQ2; by similarity)
- Drosophila yakuba (Fruit fly): GE13868, Protein adenylyltransferase Fic (B4P0E1; by similarity)
- Ectopseudomonas mendocina (strain ymp) (Pseudomonas mendocina): ydiU, Protein nucleotidyltransferase YdiU (A4XPR2; by sequence model)
- Enterobacter sp. (strain 638): ydiU, Protein nucleotidyltransferase YdiU (A4W9N5; by sequence model)
- Erwinia tasmaniensis (strain DSM 17950 / CFBP 7177 / CIP 109463 / NCPPB 4357 / Et1/99): ydiU, Protein nucleotidyltransferase YdiU (B2VEL5; by sequence model)
- Escherichia coli (strain 55989 / EAEC): ydiU, Protein nucleotidyltransferase YdiU (B7L6H9; by sequence model)
- Escherichia coli (strain ATCC 8739 / DSM 1576 / NBRC 3972 / NCIMB 8545 / WDCM 00012 / Crooks): ydiU, Protein nucleotidyltransferase YdiU (B1IQ50; by sequence model)
- Escherichia coli (strain K12 / DH10B): ydiU, Protein nucleotidyltransferase YdiU (B1XG13; by sequence model)
- Escherichia coli (strain K12 / MC4100 / BW2952): ydiU, Protein nucleotidyltransferase YdiU (C4ZYG8; by sequence model)
- Escherichia coli (strain SE11): ydiU, Protein nucleotidyltransferase YdiU (B6I8R1; by sequence model)
- Escherichia coli (strain SMS-3-5 / SECEC): ydiU, Protein nucleotidyltransferase YdiU (B1LE24; by sequence model)
- Escherichia coli (strain UTI89 / UPEC): ydiU, Protein nucleotidyltransferase YdiU (Q1RB89; by sequence model)
- Escherichia coli O127:H6 (strain E2348/69 / EPEC): ydiU, Protein nucleotidyltransferase YdiU (B7US45; by sequence model)
- Escherichia coli O139:H28 (strain E24377A / ETEC): ydiU, Protein nucleotidyltransferase YdiU (A7ZMH3; by sequence model)
- Escherichia coli O157:H7: ydiU, Protein nucleotidyltransferase YdiU (Q8X5W3; by sequence model)
- Escherichia coli O157:H7 (strain EC4115 / EHEC): ydiU, Protein nucleotidyltransferase YdiU (B5YPZ4; by sequence model)
- Escherichia coli O17:K52:H18 (strain UMN026 / ExPEC): ydiU, Protein nucleotidyltransferase YdiU (B7N544; by sequence model)
- Escherichia coli O1:K1 / APEC: ydiU, Protein nucleotidyltransferase YdiU (A1ABP2; by sequence model)
- Escherichia coli O45:K1 (strain S88 / ExPEC): ydiU, Protein nucleotidyltransferase YdiU (B7MAR7; by sequence model)
- Escherichia coli O6:H1 (strain CFT073 / ATCC 700928 / UPEC): ydiU, Protein nucleotidyltransferase YdiU (Q8FH30; by sequence model)
- Escherichia coli O6:K15:H31 (strain 536 / UPEC): ydiU, Protein nucleotidyltransferase YdiU (Q0THC2; by sequence model)
- Escherichia coli O7:K1 (strain IAI39 / ExPEC): ydiU, Protein nucleotidyltransferase YdiU (B7NTS5; by sequence model)
- Escherichia coli O81 (strain ED1a): ydiU, Protein nucleotidyltransferase YdiU (B7MVI5; by sequence model)
- Escherichia coli O9:H4 (strain HS): ydiU, Protein nucleotidyltransferase YdiU (A8A0P8; by sequence model)
- Escherichia fergusonii (strain ATCC 35469 / DSM 13698 / CCUG 18766 / IAM 14443 / JCM 21226 / LMG 7866 / NBRC 102419 / NCTC 12128 / CDC 0568-73): ydiU, Protein nucleotidyltransferase YdiU (B7LQ82; by sequence model)
- Exiguobacterium sp. (strain ATCC BAA-1283 / AT1b): ydiU, Protein nucleotidyltransferase YdiU (C4L4K4; by sequence model)
- Flavobacterium johnsoniae (strain ATCC 17061 / DSM 2064 / JCM 8514 / BCRC 14874 / CCUG 350202 / NBRC 14942 / NCIMB 11054 / UW101) (Cytophaga johnsonae): ydiU, Protein nucleotidyltransferase YdiU (A5FG48; by sequence model)
- Gemmatimonas aurantiaca (strain DSM 14586 / JCM 11422 / NBRC 100505 / T-27): ydiU, Protein nucleotidyltransferase YdiU (C1AED7; by sequence model)
- Geobacillus kaustophilus (strain HTA426): ydiU, Protein nucleotidyltransferase YdiU (Q5L2V9; by sequence model)
- Gloeobacter violaceus (strain ATCC 29082 / PCC 7421): ydiU, Protein nucleotidyltransferase YdiU (Q7NN18; by sequence model)
